IL25: pathway-derived functional interactions
Reactome functional interaction network. Organism: Homo sapiens.

IL25 is functionally linked, without direction, to [same complex, shared input] IL17RA, IL17RB.